Thermodynamics of the reactions of phosphodiesterase I (EC 3.1.4.1), NIST TECRDB

2'-deoxyadenosine 3':5'-(cyclic)phosphate(aq) + H2O(l) = 2'-deoxyadenosine 5'-monophosphate(aq)
  Rudolph S.A.; Johnson E.M.; Greengard P.; J. Biol. Chem.; 246 1271 (1971). Method: calorimetry. Buffer: potassium phosphate (0.036 mol dm-3) and imidazole (0.001 mol dm-3).
  - T 298.15 K, pH 7.3, rating B
inosine 3':5'-(cyclic)phosphate(aq) + H2O(l) = IMP(aq)
  Rudolph S.A.; Johnson E.M.; Greengard P.; J. Biol. Chem.; 246 1271 (1971). Method: calorimetry. Buffer: potassium phosphate (0.036 mol dm-3) and imidazole (0.001 mol dm-3).
  - T 298.15 K, pH 7.3, rating B